Negative effects of resveratrol on NFKB via several pathways in SCI
Inhibition of NF-κB Signaling Pathway by Resveratrol Improves Spinal Cord Injury. Luyao Xu, et al. Front Neurosci. 2018;12:690. PMC6180204, F1

Negative effects of resveratrol on NF-κB via several pathways in SCI. In TNFR1 apoptotic pathway, Ub chains conjugated with RIPK1 function as scaffolds in the recruitment and activation of TAK1-binding protein 2/3–TAK1 complex and inhibition of IKK complex (NEMO-IKKa-IKKb), subsequently triggering off the classical NF-κB signaling pathways that collectively promote transcription of genes, which prevents cell death and sustains inflammation. In MyD88-dependent pathway, TLR recruits toll-interleukin 1 receptor domain containing adaptor protein at the cell membrane, subsequently facilitating recruitment of MyD88, which in turn triggers early-phase activation of NF-κB. Recruitment of TRAM and TRIF leads to late-phase activation of NF-κB. IKK phosphorylates IκBα and IκBβ leading to poly ubiquitination of IκBs. Degradation of IκBs results in activation of NF-κB. Besides, degenerated myelin activates FAK/PI3K/Akt/NF-κB pathway in macrophages and promotes expression of inflammatory mediators. Stimulation of TWEAK-Fn14 pathway also promotes NF-κB expression. On the contrary, SIRT1 inhibits NF-κB activation. Eventually, NF-κB enters the nucleus to activate target gene expression. Resveratrol potentially enhances SIRT1 and AMPK expressions. AMPK activation increases NAD+/NADH ratio and triggers its downstream whereas SIRT1 acts as an anti-inflammatory NAD+-dependent deacetylating enzyme via direct deacetylation of subunit of NF-κB such as p65, SIRT1 directly interacts with RelA/p65. Also, resveratrol suppresses IKK activity.

Text mining of the figure suggests these Homo sapiens genes: TLR4, TIRAP, MYD88, TRADD, RIPK1, IK
Text mining of the figure suggests these Mus musculus genes: Tlr4, Tirap, Myd88, Traf2, Tradd, Ripk1, ba, Ik
